An enzyme class
Reactions measured:
- H+ + NADPH + 1,4-Benzoquinone <-> NADP+ + Semiquinone
- H+ + NADPH + 1,2-Naphthoquinone <-> NADP+ + Naphthalene-1,2-diol
- H+ + NADPH + 9,10-Phenanthroquinone <-> NADP+ + Phenanthrene-9,10-diol
- NADPH + PIG3 <-> Enzyme-NADPH complex

EC 1.6.5.5, NADPH:quinone reductase (SABIO-RK enzyme)
Other names: NADPH:quinone oxidoreductase; NADPH2:quinone reductase
Class: Oxidoreductases > Acting on NADH or NADPH > With a quinone or similar compound as acceptor